Riboflavin biosynthesis in Wolbachia pipientis subsp. Culex pipiens (strain wPip)

Class: Cofactor biosynthesis

Sub-pathway: riboflavin from 2-hydroxy-3-oxobutyl phosphate and 5-amino-6-(D-ribitylamino)uracil
Step 1 of 2: 6,7-dimethyl-8-ribityllumazine synthase, gene ribH (WP0005), UniProt B3CL66, EC 2.5.1.78
  (2S)-2-hydroxy-3-oxobutyl phosphate + 5-amino-6-(D-ribitylamino)uracil = 6,7-dimethyl-8-(1-D-ribityl)lumazine + phosphate + 2 H2O + H(+) [RHEA:26152]
  Function: Catalyzes the formation of 6,7-dimethyl-8-ribityllumazine by condensation of 5-amino-6-(D-ribitylamino)uracil with 3,4-dihydroxy-2-butanone 4-phosphate. This is the penultimate step in the biosynthesis of riboflavin.
  Evidence for the pathway: by sequence model
